CAMK1D
Organism: Homo sapiens
Modification: phosphorylation
Protein name: Calcium/calmodulin-dependent protein kinase type 1D

Substrates and sites (the sources may list a subunit or partner of the modifying enzyme):
ACACA: Ser25 [KEA; PMID 15302935, 17081983, 2900140]; Ser62 [KEA; PMID 15302935, 17081983, 2900140]
CAMK1: Thr177 [KEA; PMID 7641687, 8253780, 9822657]
CDK9: Thr186 [dbPTM; PMID 15965233, 17192257, 18483222, 18566585, 18691976, 18829461, 19369195, 20535204, 20851342, 21448926, 21779453]
EP300: Ser89 [KEA; PMID 11020388, 12379484, 12590608, 15006641]